Left side:
- 16,17-didehydropregnenolone: CHEBI:27486; formula C21H30O2, charge 0; SMILES CC(=O)C1=CC[C@H]2[C@@H]3CC=C4C[C@@H](O)CC[C@]4(C)[C@H]3CC[C@]12C
- UDP-alpha-D-glucose [UDP-α-D-glucose(2−)]: CHEBI:58885; formula C15H22N2O17P2, charge -2; SMILES O=c1ccn([C@@H]2O[C@H](COP(=O)([O-])OP(=O)([O-])O[C@H]3O[C@H](CO)[C@@H](O)[C@H](O)[C@H]3O)[C@@H](O)[C@H]2O)c(=O)[nH]1
Right side:
- 16,17-didehydropregnenolone 3-beta-D-glucoside [16,17-didehydropregnenolone 3-β-D-glucoside]: CHEBI:145050; formula C27H40O7, charge 0; SMILES CC(=O)C1=CC[C@H]2[C@@H]3CC=C4C[C@@H](O[C@@H]5O[C@H](CO)[C@@H](O)[C@H](O)[C@H]5O)CC[C@]4(C)[C@H]3CC[C@]12C
- UDP [UDP(3−)]: CHEBI:58223; formula C9H11N2O12P2, charge -3; SMILES O=c1ccn([C@@H]2O[C@H](COP(=O)([O-])OP(=O)([O-])[O-])[C@@H](O)[C@H]2O)c(=O)[nH]1
- H(+) [hydron]: CHEBI:15378; formula H, charge 1; SMILES [H+]
Reaction SMILES (left to right): [H][C@@]12C/C=C3/C[C@@H](O)CC[C@]3(C)[C@@]1([H])CC[C@]1(C)C(C(C)=O)=CC[C@@]21[H].O=C1C=CN([C@@H]2O[C@H](COP(=O)([O-])OP(=O)([O-])O[C@H]3O[C@H](CO)[C@@H](O)[C@H](O)[C@H]3O)[C@@H](O)[C@H]2O)C(=O)N1>>[H][C@@]12C/C=C3/C[C@@H](O[C@@H]4O[C@H](CO)[C@@H](O)[C@H](O)[C@H]4O)CC[C@]3(C)[C@@]1([H])CC[C@]1(C)C(C(C)=O)=CC[C@@]21[H].O=C1C=CN([C@@H]2O[C@H](COP(=O)([O-])OP(=O)([O-])[O-])[C@@H](O)[C@H]2O)C(=O)N1.[H+]
Status: approved, chemically balanced.

Literature: PMID:17324374, PMID:17293176

These participants make up RHEA:61816: 16,17-didehydropregnenolone + UDP-alpha-D-glucose = 16,17-didehydropregnenolone 3-beta-D-glucoside + UDP + H(+)
Gene Ontology function: GO:0016906 sterol 3-beta-glucosyltransferase activity
Specific form of: a sterol + UDP-alpha-D-glucose = a sterol 3-beta-D-glucoside + UDP + H(+) (RHEA:22724)
